Organism: Geobacter metallireducens (strain ATCC 53774 / DSM 7210 / GS-15)

Member: Fructose-1,6-bisphosphatase class 1, gene fbp (Gmet_1921), UniProt Q39UC4, EC 3.1.3.11
  beta-D-fructose 1,6-bisphosphate + H2O = beta-D-fructose 6-phosphate + phosphate [RHEA:11064]
  Cofactors: Mg(2+)
  Location: Cytoplasm
  Evidence for the pathway: by sequence model
Member: Phosphoenolpyruvate carboxykinase (ATP), gene pckA (Gmet_3169), UniProt Q39QU2, EC 4.1.1.49
  oxaloacetate + ATP = phosphoenolpyruvate + ADP + CO2 [RHEA:18617]
  Cofactors: Mn(2+)
  Location: Cytoplasm
  Function: Involved in the gluconeogenesis. Catalyzes the conversion of oxaloacetate (OAA) to phosphoenolpyruvate (PEP) through direct phosphoryl transfer between the nucleoside triphosphate and OAA.
  Evidence for the pathway: by sequence model
Member: Glucose-6-phosphate isomerase, gene pgi (Gmet_2458), UniProt Q39SU1, EC 5.3.1.9
  alpha-D-glucose 6-phosphate = beta-D-fructose 6-phosphate [RHEA:11816]
  Location: Cytoplasm
  Evidence for the pathway: by sequence model
Member: Triosephosphate isomerase, gene tpiA (Gmet_1948), UniProt Q39U97, EC 5.3.1.1
  D-glyceraldehyde 3-phosphate = dihydroxyacetone phosphate [RHEA:18585]
  Location: Cytoplasm
  Evidence for the pathway: by sequence model

Pathway: gluconeogenesis (carbohydrate biosynthesis) in Geobacter metallireducens (strain ATCC 53774 / DSM 7210 / GS-15).
